Drug: Flixebrutinib (USAN)
KEGG drug D13277

## Properties
* Formula: C25H26FN5O2
* Exact mass: 447.2071
* Mol weight: 447.50

## Efficacy
* Antineoplastic, Autoimmune disease treatment, Bruton's tyrosine kinase inhibitor

## Targets
* BTK

## Pathways of the targets
* NF-kappa B signaling pathway (hsa04064)
* Osteoclast differentiation (hsa04380)
* Platelet activation (hsa04611)
* B cell receptor signaling pathway (hsa04662)

## Class
* Antineoplastic
* DG01918  Tyrosine kinase inhibitor
* DG02022  BTK inhibitor

## Classification
* Drug groups > Antineoplastic > DG01918  Tyrosine kinase inhibitor > DG02022  BTK inhibitor
* Target-based classification of drugs > Protein kinases > Non-receptor tyrosine kinases > TEC family > BTK

## Comment
* Treatment of mast cell disorders

## Cross-references
* CAS: 1415823-49-2
* PubChem: 527701180
